5-Ureido-4-imidazole carboxylate + H2O <=> 5-Amino-4-imidazole carboxylate + Ammonia + CO2
KEGG reaction R04857

[Equation]
5-Ureido-4-imidazole carboxylate + H2O <=> 5-Amino-4-imidazole carboxylate + Ammonia + CO2

[Compounds]
- H2O (C00001, H2O)
- CO2 (C00011, CO2)
- Ammonia (C00014, NH3)
- 5-Ureido-4-imidazole carboxylate (C05515, C5H6N4O3)
- 5-Amino-4-imidazole carboxylate (C05516, C4H5N3O2)

[Substrate-product pairs]
- 5-Ureido-4-imidazole carboxylate / 5-Amino-4-imidazole carboxylate (RC00416)

[Pathways]
- Purine metabolism (map00230)
- Metabolic pathways (map01100)

[Enzymes]
- (EC 3.5.3.-)
